MNXR160114: Long O-antigen consisting of 25 repeat units group O:8 to lipopolysaccharide ligase

Reaction: Extracellular lipopolysaccharide group O:8 with a long O antigen polysaccharide + undecaprenyl diphosphate = Periplasmic O antigen group O:8 polysaccharide with a long chain length (25 repeat units) + Core oligosaccharide lipid A
Not balanced or not checked.

The same reaction in each source database:
- BiGG OA8LL (Long O-antigen consisting of 25 repeat units group O:8 to lipopolysaccharide ligase): H+ + Undecaprenyl diphosphate + Extracellular lipopolysaccharide group O:8 with a long O antigen polysaccharide = Core oligosaccharide lipid A + Periplasmic O antigen group O:8 polysaccharide with a long chain length (25 repeat units)
